enabled by adamts16 Drer
GO-CAM causal activity model. Organism: Danio rerio.

Activities:
1. activity of adamts16 [PMID 38018454]
   is causally upstream of or within ventriculo bulbo valve development [PMID 38018454]

Gene products: adamts16